LPS lipid A biosynthesis in Shewanella oneidensis (strain ATCC 700550 / JCM 31522 / CIP 106686 / LMG 19005 / NCIMB 14063 / MR-1)

Class: Bacterial outer membrane biogenesis

Member: Bifunctional protein GlmU, gene glmU (SO_4745), UniProt Q8E8C2, EC 2.7.7.23, 2.3.1.157
  alpha-D-glucosamine 1-phosphate + acetyl-CoA = N-acetyl-alpha-D-glucosamine 1-phosphate + CoA + H(+) [RHEA:13725]
  N-acetyl-alpha-D-glucosamine 1-phosphate + UTP + H(+) = UDP-N-acetyl-alpha-D-glucosamine + diphosphate [RHEA:13509]
  Cofactors: Mg(2+)
  Location: Cytoplasm
  Evidence for the pathway: by sequence model
Member: Lipid-A-disaccharide synthase, gene lpxB (SO_1642), UniProt Q8EGG2, EC 2.4.1.182
  a lipid X + a UDP-2-N,3-O-bis[(3R)-3-hydroxyacyl]-alpha-D-glucosamine = a lipid A disaccharide + UDP + H(+) [RHEA:67828]
  Evidence for the pathway: by sequence model
Member: UDP-3-O-acylglucosamine N-acyltransferase, gene lpxD (SO_1639), UniProt Q8EGG5, EC 2.3.1.191
  a UDP-3-O-[(3R)-3-hydroxyacyl]-alpha-D-glucosamine + a (3R)-hydroxyacyl-[ACP] = a UDP-2-N,3-O-bis[(3R)-3-hydroxyacyl]-alpha-D-glucosamine + holo-[ACP] + H(+) [RHEA:53836]
  Function: Catalyzes the N-acylation of UDP-3-O-acylglucosamine using 3-hydroxyacyl-ACP as the acyl donor. Is involved in the biosynthesis of lipid A, a phosphorylated glycolipid that anchors the lipopolysaccharide to the outer membrane of the cell.
  Evidence for the pathway: by sequence model
